HMR 1556
Homo sapiens, Comparative Toxicogenomics Database, MeSH C420023

Interactions in context:
- HMR 1556 results in decreased activity of [KCNQ1 protein binds to KCNE1 protein] (PMID 16909339)
